Decreased Pattern Recognition Receptor Signaling, Interferon-Signature, and Bactericidal/Permeability-Increasing Protein Gene Expression in Cord Blood of Term Low Birth Weight Human Newborns
Decreased Pattern Recognition Receptor Signaling, Interferon-Signature, and Bactericidal/Permeability-Increasing Protein Gene Expression in Cord Blood of Term Low Birth Weight Human Newborns. Vikas Vikram Singh, et al. PLoS One. 2013;8(4):e62845. PMC3633842, F3

The canonical pathway indicates the down-regulated genes in LBW newborns as green nodes. The uncolored nodes are the genes inferred by IPA from its knowledge base. The interferon stimulated genes in this pathway are marked as red diamond (♦).
